Organism: Homo sapiens

Regulation collected from pathway and interaction resources:
1. Binding partners, no direction known: FYN [DOMINO, SPIKE; PMID 17474147]; NCK1 [DOMINO, SPIKE; PMID 17474147]

Intercellular roles and location: cell surface ligand, extracellular, intracellular, ligand, plasma membrane, secreted

Target: TULP1
Identifier: O00294
Protein name: Tubby-related protein 1